Organism: Arabidopsis thaliana
Source: ATRM (Arabidopsis Transcriptional Regulatory Map)

Repressed targets (1):
- TT8 (AT4G09820), basic helix-loop-helix (bHLH) DNA-binding superfamily protein: PMID 19933203

Regulon: LBD37 regulon
Regulator gene: AT5G67420, LOB domain-containing protein 37
